Caption: Both non-extrinsic and intrinsic mechanisms are delineated.
Paper: The Achilles’ heel of cancer: targeting tumors via lysosome-induced immunogenic cell death. Taritsa Iulianna, et al. Cell Death Dis. 2022 May;13(5):509. PMC9151667, F1
Pathway figure: General pathway of ICD
